The amygdala and its network
The amygdala as a target for behavior surgery. Jean-Philippe Langevin. Surg Neurol Int. 2012;3(Suppl 1):S40-S46. PMC3400485, Figure 1

The amygdala and its network. This figure shows selected afferents and efferents of the amygdala. Functional groups are color coded. The amygdala screens stimuli received from high-order sensory cortices (orange pathway). The response of the amygdala to the incoming stimulus is determined by the activity of several modulation pathways. These pathways include a context- and memory-based modulation (green pathway), a top-down modulation (red pathway), and a reward-based modulation (blue pathway). BLn: Basolateral nucleus, CEA: Central nucleus of the amygdala, DM Vagus: Dorsal motor nucleus of the Vagus, Lat. Habenual: Lateral habenula, mPFC: medial prefrontal cortex, Nacc: Nucleus accumbens, PAG: Periacqueductal gray area, Rmtg: Rostromedial tegmental nucleus, VTA: Ventral tegmental area

Candidate Homo sapiens genes, from OCR of the figure and alias matching: CEACAM5, LAT, PAG1
